MNXR162723: Sphingomyelin synthase

Reaction: N-(tetracosanoyl)-sphing-4-enine (MNXM1092734) + Phosphatidyl choline(plasmodium,C18:2,C18:2) (MNXM1093832) = Diacylglycerol(plasmodium,C18:2,C18:2) (MNXM1092781) + N-(tetracosanoyl)-sphing-4-enine-1-phosphocholine (MNXM1094130)
Not balanced or not checked.
Compounds:
- N-(tetracosanoyl)-sphing-4-enine (MNXM1092734; biggM:crm_pf_18_1_24_0)
- Phosphatidyl choline(plasmodium,C18:2,C18:2) (MNXM1093832; biggM:pchol_pf_18_2_18_2)
- Diacylglycerol(plasmodium,C18:2,C18:2) (MNXM1092781; biggM:dag_pf_18_2_18_2)
- N-(tetracosanoyl)-sphing-4-enine-1-phosphocholine (MNXM1094130; biggM:sphymyln_pf_18_1_24_0)

The same reaction in each source database:
- BiGG SMSg_18_1_24_0_pchol_18_2_18_2 (Sphingomyelin synthase): N-(tetracosanoyl)-sphing-4-enine-1-phosphocholine + Diacylglycerol(plasmodium,C18:2,C18:2) = N-(tetracosanoyl)-sphing-4-enine + Phosphatidyl choline(plasmodium,C18:2,C18:2)
